iIS312_Epimastigote: *Alanine and Aspartate Metabolism
Organism: Trypanosoma cruzi Dm28c
6 reactions and 8 genes.

reaction | equation | compartment | EC | gene rule | PMID
ASNS3: Asparagine synthetase | L-Aspartate + ATP C10H12N5O13P3 + Ammonia -> ADP C10H12N5O10P2 + L-Asparagine + Phosphate | cytosol | - | TCDM_01307 | -
ASNTRS: Asparaginyl-tRNA synthetase | L-Asparagine + ATP C10H12N5O13P3 + TRNA Asn C10H17O10PR2 -> AMP C10H12N5O7P + L-Asparaginyl-tRNA(Asn) + Diphosphate | cytosol | 6.1.1.22 | TCDM_04713 | -
ASPTRS: Aspartyl-tRNA synthetase | L-Aspartate + ATP C10H12N5O13P3 + TRNA(Asp) -> AMP C10H12N5O7P + L-Aspartyl-tRNA(Asp) + Diphosphate | cytosol | 6.1.1.12, 6.1.1.23 | TCDM_08491 or TCDM_09037 | -
ASNNg: L-asparaginase (glycosome) | L-Asparagine + H2O -> L-Aspartate + Ammonium | peroxisome/glyoxysome | - | TCDM_02896 | - Closed in the default model.
ALAR: Alanine racemase | L-Alanine <-> D-Alanine | cytosol | 5.1.1.1 | TCDM_08452 or TCDM_08914 | -
ALATRS: Alanyl-tRNA synthetase | L-Alanine + ATP C10H12N5O13P3 + TRNA(Ala) -> L-Alanyl-tRNA(Ala) + AMP C10H12N5O7P + Diphosphate | cytosol | 6.1.1.7 | TCDM_08637 | -

Genes: TCDM_04713, TCDM_01307, TCDM_08491, TCDM_09037, TCDM_02896, TCDM_08452, TCDM_08914, TCDM_08637